Relations of Homo sapiens OSBPL5 in Comparative Toxicogenomics Database, through Pathway Commons
Pathway Commons computed the links between genes from records about chemicals. Many just mean that two genes share a chemical or a treatment in the cited papers.

OSBPL5 has its expression controlled by ESR2 [PMID 20404318]; TGFB1 [PMID 30165855].
OSBPL5 is affected by 17beta-estradiol [PMID 20404318, 30165855]; 4,4'-sulfonyldiphenol [PMID 31601247]; Arsenic [PMID 18414638, 25304211]; FR900359 [PMID 37730182]; N(alpha)-methyl-L-tryptophan [PMID 31054353]; S-(1,2-dichlorovinyl)-L-cysteine [PMID 35811015]; acrolein [PMID 32699268, 32845096]; all-trans-retinoic acid [PMID 16604517, 23724009, 33167477]; alpha-pinene [PMID 32699268]; atrazine [PMID 22378314]; benzo[a]pyrene [PMID 20064835, 27901495]; bisphenol A [PMID 31601247]; butanal [PMID 26079696]; cisplatin [PMID 27392435]; doxorubicin [PMID 29803840]; hydrogen peroxide [PMID 20044591]; lipopolysaccharide [PMID 35811015]; methotrexate [PMID 24449571]; methylarsonous acid [PMID 23487506]; nickel sulfate [PMID 22714537]; ozone [PMID 32699268, 32845096]; paracetamol [PMID 29067470, 33387578]; perfluorononanoic acid [PMID 32588087]; phenobarbital [PMID 19159669]; silicon dioxide [PMID 25895662].
OSBPL5 is affected by valproic acid [PMID 29154799]; volatile organic compound [PMID 32699268].